Reaction: ADP + Pyruvate, phosphate dikinase <-> AMP + PPDK phosphorylated (SABIO-RK)

Arabidopsis thaliana: [pyruvate, phosphate dikinase] kinase (EC 2.7.11.32), PPDK (O23404), RP2 (Q9MAC9). Source: Functional evolution of C(4) pyruvate, orthophosphate dikinase (PMID 21414960).
  ADP + Pyruvate, phosphate dikinase => PPDK phosphorylated + AMP; recombinant; 30 °C; concentration(unknown compound) 0.00026 mg/ml, Km(ADP) 2.6e-05 M, concentration(Pyruvate, phosphate dikinase) 0.35 mg/ml